CIP8 (COP1-interacting protein 8)
Arabidopsis thaliana, UbiBrowser, known E3 ligase substrates

E3 family: RING

Substrates (1):
- HY5 (Basic-leucine zipper (bZIP) transcription factor family protein): PMID 22199232
